Equation: (2S)-lactyl-2-diphospho-5'-guanosine + 7,8-didemethyl-8-hydroxy-5-deazariboflavin = oxidized coenzyme F420-0 + GMP + H(+)
Left side:
- (2S)-lactyl-2-diphospho-5'-guanosine [L-lactyl-2-diphospho-5'-guanosine(3−)]: CHEBI:59435; formula C13H16N5O13P2, charge -3; SMILES C[C@H](OP(=O)([O-])OP(=O)([O-])OC[C@H]1O[C@@H](n2cnc3c(=O)[nH]c(N)nc32)[C@H](O)[C@@H]1O)C(=O)[O-]
- 7,8-didemethyl-8-hydroxy-5-deazariboflavin [7,8-didemethyl-8-hydroxy-5-deazariboflavin(1−)]: CHEBI:59904; formula C16H16N3O7, charge -1; SMILES O=c1nc2n(C[C@H](O)[C@H](O)[C@H](O)CO)c3cc(O)ccc3cc-2c(=O)[n-]1
Right side:
- oxidized coenzyme F420-0 [F420-0(3−)]: CHEBI:59907; formula C19H19N3O12P, charge -3; SMILES C[C@H](OP(=O)([O-])OC[C@@H](O)[C@@H](O)[C@@H](O)Cn1c2nc(=O)[n-]c(=O)c-2cc2ccc(O)cc21)C(=O)[O-]
- GMP [guanosine 5'-monophosphate(2−)]: CHEBI:58115; formula C10H12N5O8P, charge -2; SMILES Nc1nc2c(ncn2[C@@H]2O[C@H](COP(=O)([O-])[O-])[C@@H](O)[C@H]2O)c(=O)[nH]1
- H(+) [hydron]: CHEBI:15378; formula H, charge 1; SMILES [H+]
Reaction SMILES (left to right): C[C@H](OP(=O)([O-])OP(=O)([O-])OC[C@H]1O[C@@H](N2C=NC3=C2N=C(N)NC3=O)[C@H](O)[C@@H]1O)C(=O)[O-].O=C1/N=C2C(=C/C3=CC=C(O)C=C3N\2C[C@H](O)[C@H](O)[C@H](O)CO)C(=O)[N-]1>>C[C@H](OP(=O)([O-])OC[C@@H](O)[C@@H](O)[C@@H](O)CN1C2=CC(O)=CC=C2/C=C2C(=O)[N-]C(=O)\N=C/21)C(=O)[O-].NC1=NC2=C(N=CN2[C@@H]2O[C@H](COP(=O)([O-])[O-])[C@@H](O)[C@H]2O)C(=O)N1.[H+]
Status: approved, chemically balanced.

Enzymes curated in Swiss-Prot (21 proteins, 21 organisms):
- Methanocaldococcus jannaschii (strain ATCC 43067 / DSM 2661 / JAL-1 / JCM 10045 / NBRC 100440) (Methanococcus jannaschii): cofD (Q58653; experimental; PMID:11888293)
- Archaeoglobus fulgidus (strain ATCC 49558 / DSM 4304 / JCM 9628 / NBRC 100126 / VC-16): cofD (O29345; by sequence model)
- Haloarcula marismortui (strain ATCC 43049 / DSM 3752 / JCM 8966 / VKM B-1809) (Halobacterium marismortui): cofD (Q5V5R9; by sequence model)
- Halobacterium salinarum (strain ATCC 29341 / DSM 671 / R1): cofD (B0R5L0; by sequence model)
- Halobacterium salinarum (strain ATCC 700922 / JCM 11081 / NRC-1) (Halobacterium halobium): cofD (Q9HPX4; by sequence model)
- Methanococcoides burtonii (strain DSM 6242 / NBRC 107633 / OCM 468 / ACE-M): cofD (Q12W53; by sequence model)
- Methanococcus maripaludis (strain C5 / ATCC BAA-1333): cofD (A4FZ98; by sequence model)
- Methanococcus maripaludis (strain C6 / ATCC BAA-1332): cofD (A9A6P5; by sequence model)
- Methanococcus maripaludis (strain C7 / ATCC BAA-1331): cofD (A6VJ39; by sequence model)
- Methanococcus maripaludis (strain DSM 14266 / JCM 13030 / NBRC 101832 / S2 / LL): cofD (Q6M067; by sequence model)
- Methanococcus vannielii (strain ATCC 35089 / DSM 1224 / JCM 13029 / OCM 148 / SB): cofD (A6US17; by sequence model)
- Methanocorpusculum labreanum (strain ATCC 43576 / DSM 4855 / Z): cofD (A2SPS3; by sequence model)
- Methanopyrus kandleri (strain AV19 / DSM 6324 / JCM 9639 / NBRC 100938): cofD (Q8TVA3; by sequence model)
- Methanoregula boonei (strain DSM 21154 / JCM 14090 / 6A8): cofD (A7I4I0; by sequence model)
- Methanosarcina acetivorans (strain ATCC 35395 / DSM 2834 / JCM 12185 / C2A): cofD (Q8TST1; by sequence model)
- Methanosarcina barkeri (strain Fusaro / DSM 804): cofD (Q46C16; by sequence model)
- Methanosarcina mazei (strain ATCC BAA-159 / DSM 3647 / Goe1 / Go1 / JCM 11833 / OCM 88) (Methanosarcina frisia): cofD (Q8PVT6; by sequence model)
- Methanosphaerula palustris (strain ATCC BAA-1556 / DSM 19958 / E1-9c): cofD (B8GF42; by sequence model)
- Methanospirillum hungatei JF-1 (strain ATCC 27890 / DSM 864 / NBRC 100397 / JF-1): cofD (Q2FRU9; by sequence model)
- Methanothermobacter thermautotrophicus (strain ATCC 29096 / DSM 1053 / JCM 10044 / NBRC 100330 / Delta H) (Methanobacterium thermoautotrophicum): cofD (O27097; by sequence model)
- Natronomonas pharaonis (strain ATCC 35678 / DSM 2160 / CIP 103997 / JCM 8858 / NBRC 14720 / NCIMB 2260 / Gabara) (Halobacterium pharaonis): cofD (Q3IRY6; by sequence model)

Literature: PMID:31469543, PMID:30952857

Enzyme classification: EC 2.7.8.28, 2-phospho-L-lactate transferase
Cross-references: MetaCyc RXN-21089; KEGG R09398
Rhea entry RHEA:63444.
